PSMA1: innate immunity interactions
Curated in InnateDB. Organism: Homo sapiens.

- APP interacts with PSMA1 (physical association). protein array, PMID 21832049
- TRIM23 interacts with PSMA1 (physical association). two hybrid, PMID 25416956